Organism: Arabidopsis thaliana

Ligands in cell-cell communication lists:
- SYP61 (Syntaxin-61): listed by PlantPhoneDB; from STRING; from interactome2.0

Receptor: YKT61
Protein name: VAMP-like protein YKT61